MNXR150092: R07857

Reaction: all-trans-beta-carotene = beta-Isorenieratene
Not balanced or not checked.
Compounds:
- all-trans-beta-carotene (MNXM1108250; chebi:17579), C40H56, charge 0, SMILES CC1=C(/C=C/C(C)=C/C=C/C(C)=C/C=C/C=C(C)/C=C/C=C(C)/C=C/C2=C(C)CCCC2(C)C)C(C)(C)CCC1
- beta-Isorenieratene (MNXM7128; chebi:80461), C40H52, charge 0, SMILES CC1=CC=C(C)C(/C=C/C(C)=C/C=C/C(C)=C/C=C/C=C(C)/C=C/C=C(C)/C=C/C2=C(C)CCCC2(C)C)=C1C

The same reaction in each source database:
- ModelSEED rxn07647 (R07857): beta-Carotene = 4 H+ + beta-Isorenieratene
